Chorismate biosynthesis in Mycobacterium marinum (strain ATCC BAA-535 / M)

Class: Metabolic intermediate biosynthesis

Sub-pathway: chorismate from D-erythrose 4-phosphate and phosphoenolpyruvate
Step 5 of 7: Shikimate kinase, gene aroK (MMAR_2176), UniProt B2HNC7, EC 2.7.1.71
  shikimate + ATP = 3-phosphoshikimate + ADP + H(+) [RHEA:13121]
  Cofactors: Mg(2+)
  Location: Cytoplasm
  Function: Catalyzes the specific phosphorylation of the 3-hydroxyl group of shikimic acid using ATP as a cosubstrate.
  Evidence for the pathway: by sequence model
Step 6 of 7: 3-phosphoshikimate 1-carboxyvinyltransferase, gene aroA (MMAR_1320), UniProt B2HES1, EC 2.5.1.19
  3-phosphoshikimate + phosphoenolpyruvate => 5-O-(1-carboxyvinyl)-3-phosphoshikimate + phosphate [RHEA:21256]
  Location: Cytoplasm
  Function: Catalyzes the transfer of the enolpyruvyl moiety of phosphoenolpyruvate (PEP) to the 5-hydroxyl of shikimate-3-phosphate (S3P) to produce enolpyruvyl shikimate-3-phosphate and inorganic phosphate.
  Evidence for the pathway: by sequence model
Step 7 of 7: Chorismate synthase, gene aroC (MMAR_2175), UniProt B2HNC6, EC 4.2.3.5
  5-O-(1-carboxyvinyl)-3-phosphoshikimate = chorismate + phosphate [RHEA:21020]
  Cofactors: FMNH2
  Evidence for the pathway: by sequence model
